3beta,5alpha,6beta-Cholestanetriol (cpd03213) in ModelSEED biochemistry

formula C27H48O3, charge 0, mass 420.0; SMILES CC(C)CCC[C@@H](C)[C@H]1CC[C@H]2[C@@H]3C[C@@H](O)[C@@]4(O)C[C@@H](O)CC[C@]4(C)[C@H]3CC[C@]12C; InChIKey YMMFNKXZULYSOQ-RUXQDQFYSA-N

Synonyms: 3beta,5alpha,6beta-Trihydroxycholestane; 5alpha-cholestane-3beta,5,6beta-triol; Cholestane-3-beta,5-alpha,6-beta-triol; Cholestane-3beta-5alpha,6beta-triol; cholestane-3-beta-5-alpha,6-beta-triol

KEGG C05425; MetaCyc CPD-8896; ChEBI 28082

Formed in:
- H2O + Cholesterol-5beta,6beta-epoxide <=> 3beta,5alpha,6beta-Cholestanetriol (rxn03278, EC 3.3.2.11)
- H2O + Cholesterol-5alpha,6beta-epoxide <=> 3beta,5alpha,6beta-Cholestanetriol (rxn03279, EC 3.3.2.-)
- H2O + Cholesterol-5alpha,6alpha-epoxide <=> 3beta,5alpha,6beta-Cholestanetriol (rxn07428, EC 3.3.2.11)